Data on one enzyme class from the literature (BRENDA) (part 15 of 34)
Reaction: 5,6,7,8-tetrahydrofolate + NADP+ = 7,8-dihydrofolate + NADPH + H+

Ki (continued):
- 0.000269 mM for 6-[2-(4-octyloxyphenyl)ethyl]quinazoline-2,4-diamine (pH 7.0, 25°C); Homo sapiens [Khabnadideh 2005]
- 0.00027 mM for trimethoprim (pH 7.4, 37°C, mutant N64S); Homo sapiens [Cody 2009b]
- 0.00028 mM for trimethoprim (recombinant enzyme derived from E. coli); Pneumocystis carinii [Ma 2000]
- 0.000283 mM for pemetrexed (mutant V115C, pH 7.6, 23°C); Homo sapiens [Fossati 2008]
- 0.00029 mM for pemetrexed (pH 7.4, 25°C, recombinant enzyme); Trypanosoma brucei [Gibson 2016]
- 0.000292 mM for pyrimethamine (mutant N51I/C59R/S108N/I164L/K96N, pH 7.0); Plasmodium falciparum [Japrung 2007]
- 0.0003 mM for 5-[3-(2,5-dimethoxyphenyl)prop-1-yn-1-yl]-6-ethylpyrimidine-2,4-diamine (wild type enzyme, at pH 7.0 and 25°C); Bacillus anthracis [Beierlein 2010]
- 0.0003 mM for pyrimethamine; Neisseria gonorrhoeae [Baccanari 1984]
- 0.000303 mM for 5-(4-bromophenyl)-6-ethylpyrimidine-2,4-diamine (mutant N51I/C59R/S108N/I164L, pH 7.0, 25°C); Plasmodium falciparum [Kamchonwongpaisan 2005]
- 0.00032 mM for 6-ethyl-5-[3-(3,4,5-trimethoxyphenyl)prop-1-yn-1-yl]pyrimidine-2,4-diamine (wild type enzyme, at pH 7.0 and 25°C); Bacillus anthracis [Beierlein 2010]
- 0.00033 mM for 2,4-diamino-5-[3-(2-methoxy-5-phenylphenyl)prop-1-ynyl]-6-ethylpyrimidine (wild type enzyme, at pH 7.0 and 25°C); Bacillus anthracis [Beierlein 2010]
- 0.00034 mM for L-erythro-biopterin (with 7,8-dihydrofolate); Crithidia fasciculata [Oe 1983]
- 0.000348 mM for nolatrexed (pH 7.4, 25°C, recombinant enzyme); Trypanosoma brucei [Gibson 2016]
- 0.00035 mM for PY957 (pH 7.4, 37°C, mutant Q35S); Homo sapiens [Cody 2009b]
- 0.000359 mM for 5-(4-chlorophenyl)-6-propylpyrimidine-2,4-diamine (mutant N51I/C59R/S108N/I164L, pH 7.0, 25°C); Plasmodium falciparum [Kamchonwongpaisan 2005]
- 0.0003591 mM for 6,6-dimethyl-1-[3-(4-phenylbutyl)phenyl]-1,6-dihydro-1,3,5-triazine-2,4-diamine (pH 7.3, 22°C); Escherichia coli [Srinivasan 2015a]
- 0.00036 mM for 5-[3-(2,5-dimethoxyphenyl)prop-1-yn-1-yl]-6-methylpyrimidine-2,4-diamine (wild type enzyme, at pH 7.0 and 25°C); Bacillus anthracis [Beierlein 2010]
- 0.00037 mM for 5-[3-(biphenyl-3-yl)prop-1-yn-1-yl]-6-ethylpyrimidine-2,4-diamine (wild type enzyme, at pH 7.0 and 25°C); Bacillus anthracis [Beierlein 2010]
- 0.000385 mM for 5-(4-chlorophenyl)-6-ethylpyrimidine-2,4-diamine (mutant N51I/C59R/S108N/I164L, pH 7.0, 25°C); Plasmodium falciparum [Kamchonwongpaisan 2005]
- 0.00039 mM for 3-(2,4-diamino-6-methylpyrimidin-5-yl)-1-(3,4,5-trimethoxyphenyl)prop-2-yn-1-ol (mutant enzyme Y102F, at pH 7.0 and 25°C); Bacillus anthracis [Beierlein 2010]
- 0.00039 mM for trimethoprim (pH 7.4, 37°C, mutant Q35K); Homo sapiens [Cody 2009b]
- 0.00043 mM for 2,4-diamino-5-[3-(2-phenyl-5-methoxyphenyl)prop-1-ynyl]-6-ethylpyrimidine (mutant enzyme Y102F, at pH 7.0 and 25°C); Bacillus anthracis [Beierlein 2010]
- 0.00048 mM for trimethoprim (mutant enzyme Y102F, at pH 7.0 and 25°C); Bacillus anthracis [Beierlein 2010]
- 0.00049 mM for 2,4-diamino-5-[3-(2-methoxy-5-phenylphenyl)prop-1-ynyl]-6-ethylpyrimidine (mutant enzyme F96I, at pH 7.0 and 25°C); Bacillus anthracis [Beierlein 2010]
- 0.00049 mM for trimethoprim (pH 7.4, 37°C, mutant N64F); Homo sapiens [Cody 2009b]
- 0.0005 mM for (E)-5-[2-(2-methoxyphenyl)prop-1-en-1-yl]furo[2,3-d]pyrimidine-2,4-diamine (pH 7.4, 37°C); Homo sapiens [Gangjee 2009a]
- 0.000514 mM for pyrimethamine (mutant N51I/C59R/S108N/I164L/D187A, pH 7.0); Plasmodium falciparum [Japrung 2007]
- 0.000541 mM for 5-(4-chlorophenyl)-6-isopropylpyrimidine-2,4-diamine (mutant N51I/C59R/S108N/I164L, pH 7.0, 25°C); Plasmodium falciparum [Kamchonwongpaisan 2005]
- 0.00055 mM for 5-[(Z/E)-2-(2'-methoxyphenyl)hex-1-en-1-yl]furo[2,3-d]-pyrimidine-2,4-diamine (pH 7.4, 37°C); Mus musculus [Gangjee 2009a]
- 0.0006 mM for 5-(4-chlorophenyl)-6-phenylpyrimidine-2,4-diamine (mutant C59R/S108N, pH 7.0, 25°C); Plasmodium falciparum [Kamchonwongpaisan 2005]
- 0.000617 mM for 6-ethyl-5-(4-methoxyphenyl)pyrimidine-2,4-diamine (mutant N51I/C59R/S108N/I164L, pH 7.0, 25°C); Plasmodium falciparum [Kamchonwongpaisan 2005]
- 0.00062 mM for 5-[(R/S)-2-(2'-methoxyphenyl)-4-methylpentyl]furo[2,3-d]pyrimidine-2,4-diamine (pH 7.4, 37°C); Mus musculus [Gangjee 2009a]
- 0.00065 mM for 5-[(R/S)-2-cyclopropyl-2-(2'-methoxyphenyl)ethyl]furo-[2,3-d]pyrimidine-2,4-diamine (pH 7.4, 37°C); Homo sapiens [Gangjee 2009a]
- 0.00065 mM for trimethoprim (pH 7.4, 37°C, mutant Q35K/N64F); Homo sapiens [Cody 2009b]
- 0.00069 mM for 5-[3-(2,5-dimethoxyphenyl)prop-1-yn-1-yl]-6-ethylpyrimidine-2,4-diamine (mutant enzyme Y102F, at pH 7.0 and 25°C); Bacillus anthracis [Beierlein 2010]
- 0.0007 mM for pyrimethamine (recombinant enzyme); Pneumocystis carinii [Delves 1993]
- 0.00072 mM for pyrimethamine (with 7,8-dihydrofolate); Crithidia fasciculata [Oe 1983]
- 0.000742 mM for 5-(4-chlorophenyl)-6-(4-methoxyphenyl)pyrimidine-2,4-diamine (mutant C59R/S108N, pH 7.0, 25°C); Plasmodium falciparum [Kamchonwongpaisan 2005]
- 0.000743 mM for cycloguanil (mutant enzyme); Plasmodium vivax [Tahar 2001]
- 0.00077 mM for 5-[(R/S)-2-(2'-methoxyphenyl)-3-methylbutyl]furo[2,3-d]-pyrimidine-2,4-diamine (pH 7.4, 37°C); Homo sapiens [Gangjee 2009a]
- 0.00078 mM for 5-[(R/S)-2-(2'-methoxyphenyl)-3-methylpentyl]furo[2,3-d]pyrimidine-2,4-diamine (pH 7.4, 37°C); Mus musculus [Gangjee 2009a]
- 0.000798 mM for 5-(4-chlorophenyl)-6-isobutylpyrimidine-2,4-diamine (mutant N51I/C59R/S108N/I164L, pH 7.0, 25°C); Plasmodium falciparum [Kamchonwongpaisan 2005]
- 0.0008 mM for trimethoprim (pH 7.4, 37°C, wild-type enzyme); Pneumocystis carinii [Cody 2009b]
- 0.00081 mM for trimethoprim (recombinant enzyme); Homo sapiens [Cinquina 2000]
- 0.00083 mM for 5-[(Z/E)-2-(2'-methoxyphenyl)-3-methylbut-1-en-1-yl]-furo[2,3-d]pyrimidine-2,4-diamine (pH 7.4, 37°C); Homo sapiens [Gangjee 2009a]
- 0.0008802 mM for 1-[3-chloro-4-(5-phenylpentyl)phenyl]-6,6-dimethyl-1,6-dihydro-1,3,5-triazine-2,4-diamine (pH 7.3, 22°C); Escherichia coli [Srinivasan 2015a]
- 0.00091 mM for 5-[(Z/E)-2-(2'-methoxyphenyl)-4-methylpent-1-en-1-yl]-furo[2,3-d]pyrimidine-2,4-diamine (pH 7.4, 37°C); Mus musculus [Gangjee 2009a]
- 0.00092 mM for epigallocatechin-3-O-gallate (pH 7.4, 25°C); Homo sapiens [Sanchez-del-Campo 2009]
- 0.00093 mM for pyrimethamine (mutant enzyme); Plasmodium vivax [Tahar 2001]
- 0.000958 mM for 3-(4,6-diamino-2,2-dimethyl-1,3,5-triazin-1(2H)-yl)benzonitrile (pH 7.3, 22°C); Escherichia coli [Srinivasan 2015a]
- 0.00102 mM for 1-(4-chlorophenyl)-6,6-dimethyl-1,6-dihydro-1,3,5-triazine-2,4-diamine (pH 7.3, 22°C); Escherichia coli [Srinivasan 2015a]
- 0.00103 mM for 5-[3-(5-methoxybiphenyl-3-yl)but-1-yn-1-yl]-6-methylpyrimidine-2,4-diamine (mutant enzyme Y102F, at pH 7.0 and 25°C); Bacillus anthracis [Beierlein 2010]
- 0.00104 mM for 2,4-diamino-5-[3-(2-phenyl-5-methoxyphenyl)prop-1-ynyl]-6-ethylpyrimidine (mutant enzyme F96I, at pH 7.0 and 25°C); Bacillus anthracis [Beierlein 2010]
- 0.0011 mM for 5-[(Z/E)-2-(2'-methoxyphenyl)-3-methylpent-1-en-1-yl]-furo[2,3-d]pyrimidine-2,4-diamine (pH 7.4, 37°C); Homo sapiens [Gangjee 2009a]
- 0.0011 mM for 5-[3-(5-methoxybiphenyl-3-yl)but-1-yn-1-yl]-6-methylpyrimidine-2,4-diamine (mutant enzyme F96I, at pH 7.0 and 25°C); Bacillus anthracis [Beierlein 2010]
- 0.0011 mM for methotrexate (with 7,8-dihydrofolate); Crithidia fasciculata [Oe 1983]
- 0.00115 mM for 6-methyl-5-[3-(3,4,5-trimethoxyphenyl)prop-1-yn-1-yl]pyrimidine-2,4-diamine (mutant enzyme F96I, at pH 7.0 and 25°C); Bacillus anthracis [Beierlein 2010]
- 0.00119 mM for 6-ethyl-5-[3-(3,4,5-trimethoxyphenyl)prop-1-yn-1-yl]pyrimidine-2,4-diamine (mutant enzyme F96I, at pH 7.0 and 25°C); Bacillus anthracis [Beierlein 2010]
- 0.00119 mM for 6-methyl-5-[3-(3,4,5-trimethoxyphenyl)pent-1-yn-1-yl]pyrimidine-2,4-diamine (mutant enzyme Y102F, at pH 7.0 and 25°C); Bacillus anthracis [Beierlein 2010]
- 0.0012 mM for trimethoprim (pH 7.4, 37°C, mutant Q35S/N64S); Homo sapiens [Cody 2009b]
- 0.00121 mM for 6-ethyl-5-[3-(4-methoxybiphenyl-3-yl)prop-1-yn-1-yl]pyrimidine-2,4-diamine (wild type enzyme, at pH 7.0 and 25°C); Bacillus anthracis [Beierlein 2010]
- 0.00125 mM for 6-methyl-5-[3-(3,4,5-trimethoxyphenyl)prop-1-yn-1-yl]pyrimidine-2,4-diamine (wild type enzyme, at pH 7.0 and 25°C); Bacillus anthracis [Beierlein 2010]
- 0.0013 mM for 5-[(Z/E)-2-cyclopropyl-2-(2'-methoxyphenyl)vinyl]furo-[2,3-d]pyrimidine-2,4-diamine (pH 7.4, 37°C); Homo sapiens [Gangjee 2009a]
- 0.00131 mM for 5-[3-(biphenyl-3-yl)prop-1-yn-1-yl]-6-ethylpyrimidine-2,4-diamine (mutant enzyme F96I, at pH 7.0 and 25°C); Bacillus anthracis [Beierlein 2010]
- 0.00155 mM for 6,6-dimethyl-1-(4-methylphenyl)-1,6-dihydro-1,3,5-triazine-2,4-diamine (pH 7.3, 22°C); Escherichia coli [Srinivasan 2015a]
- 0.001576 mM for 5-(4-chlorophenyl)-6-(4-methoxyphenyl)pyrimidine-2,4-diamine (mutant N51I/C59R/S108N/I164L, pH 7.0, 25°C); Plasmodium falciparum [Kamchonwongpaisan 2005]
- 0.0016 mM for (Z)-5-[2-(2-methoxyphenyl)prop-1-en-1-yl]furo[2,3-d]pyrimidine-2,4-diamine (pH 7.4, 37°C); Homo sapiens [Gangjee 2009a]
- 0.0016 mM for 5-[(Z/E)-2-(2'-methoxyphenyl)pent-1-en-1-yl]furo[2,3-d]-pyrimidine-2,4-diamine (pH 7.4, 37°C); Homo sapiens [Gangjee 2009a]
- 0.0016 mM for 5-[3-(2-methoxybiphenyl-4-yl)but-1-yn-1-yl]-6-methylpyrimidine-2,4-diamine (mutant enzyme Y102F, at pH 7.0 and 25°C); Bacillus anthracis [Beierlein 2010]
- 0.0016 mM for N10-formyldihydrofolate; Saccharomyces cerevisiae [Nagelschmidt 1972]
- 0.0016 mM for raltitrexed (pH 6, 25°C); Brugia malayi [Tobias 2018]
- 0.00164 mM for 5-[3-(3-methoxybiphenyl-4-yl)but-1-yn-1-yl]-6-methylpyrimidine-2,4-diamine (mutant enzyme Y102F, at pH 7.0 and 25°C); Bacillus anthracis [Beierlein 2010]
- 0.0017 mM for 6-ethyl-5-[3-(4-methoxybiphenyl-3-yl)prop-1-yn-1-yl]pyrimidine-2,4-diamine (mutant enzyme F96I, at pH 7.0 and 25°C); Bacillus anthracis [Beierlein 2010]
- 0.00178 mM for epicatechin-3-O-gallate (pH 7.4, 25°C); Homo sapiens [Sanchez-del-Campo 2009]
- 0.0018 mM for NADP+; Lacticaseibacillus casei [Dann 1976]
- 0.0018 mM for Pteroate; Homo sapiens [Jarabak 1971]
- 0.0018 mM for trimethoprim (pH 7.4, 37°C, mutant Q35S); Homo sapiens [Cody 2009b]
- 0.00183 mM for 5-[3-(2,5-dimethoxybiphenyl-4-yl)but-1-yn-1-yl]-6-methylpyrimidine-2,4-diamine (mutant enzyme Y102F, at pH 7.0 and 25°C); Bacillus anthracis [Beierlein 2010]
- 0.001915 mM for cycloguanil (mutant enzyme T86N, in 50 mM TES, pH 7.0, at 37°C); Trypanosoma brucei [Vanichtanankul 2011]
- 0.002 mM for 5-[3-methoxy-3-(3,4,5-trimethoxyphenyl)prop-1-yn-1-yl]-6-methylpyrimidine-2,4-diamine (mutant enzyme Y102F, at pH 7.0 and 25°C); Bacillus anthracis [Beierlein 2010]
- 0.002 mM for raltitrexed (pH 6, 25°C); Wuchereria bancrofti [Tobias 2018]
- 0.0021 mM for 3-O-(3,4,5-trimethoxybenzoyl)-(-)-epicatechin (pH 7.4, 25°C); Homo sapiens [Sanchez-del-Campo 2009]
- 0.0023 mM for NADP+ (with 7,8-dihydrofolate); Sus scrofa [Smith 1979b]
- 0.0023 mM for trimethoprim; Human gammaherpesvirus 8 [Cinquina 2000]
- 0.0025 mM for 5-[(R/S)-2-(2'-methoxyphenyl)pentyl]furo[2,3-d]pyrimidine-2,4-diamine (pH 7.4, 37°C); Homo sapiens [Gangjee 2009a]
- 0.00259 mM for 2,4-diamino-5-[3-(2-phenyl-5-methoxyphenyl)prop-1-ynyl]-6-ethylpyrimidine (wild type enzyme, at pH 7.0 and 25°C); Bacillus anthracis [Beierlein 2010]
- 0.00266 mM for 5-[3-(5-methoxybiphenyl-3-yl)but-1-yn-1-yl]-6-methylpyrimidine-2,4-diamine (wild type enzyme, at pH 7.0 and 25°C); Bacillus anthracis [Beierlein 2010]
- 0.0027 mM for trimethoprim (with N10-formyldihydrofolate); Saccharomyces cerevisiae [Nagelschmidt 1972]
- 0.0028 mM for 5-[(R/S)-2-(2'-methoxyphenyl)pentyl]furo[2,3-d]pyrimidine-2,4-diamine (pH 7.4, 37°C); Mus musculus [Gangjee 2009a]
- 0.00289 mM for 4-[3-(4,6-diamino-2,2-dimethyl-1,3,5-triazin-1(2H)-yl)benzamido]benzene-1-sulfonyl fluoride (pH 7.3, 22°C); Escherichia coli [Srinivasan 2015a]
- 0.00294 mM for 6-methyl-5-[3-methyl-3-(3,4,5-trimethoxyphenyl)but-1-yn-1-yl]pyrimidine-2,4-diamine (mutant enzyme Y102F, at pH 7.0 and 25°C); Bacillus anthracis [Beierlein 2010]
- 0.0033 mM for 5-[(R/S)-2-(2'-methoxyphenyl)hexyl]furo[2,3-d]pyrimidine-2,4-diamine (pH 7.4, 37°C); Mus musculus [Gangjee 2009a]
- 0.00337 mM for 6-methyl-5-[3-(3,4,5-trimethoxyphenyl)pent-1-yn-1-yl]pyrimidine-2,4-diamine (wild type enzyme, at pH 7.0 and 25°C); Bacillus anthracis [Beierlein 2010]
- 0.003461 mM for 5-(4-chlorophenyl)-6-phenylpyrimidine-2,4-diamine (mutant N51I/C59R/S108N/I164L, pH 7.0, 25°C); Plasmodium falciparum [Kamchonwongpaisan 2005]
- 0.0036 mM for pyrimethamine (pH 6, 25°C); Brugia malayi [Tobias 2018]
- 0.00391 mM for 6-methyl-5-[3-(3,4,5-trimethoxyphenyl)pent-1-yn-1-yl]pyrimidine-2,4-diamine (mutant enzyme F96I, at pH 7.0 and 25°C); Bacillus anthracis [Beierlein 2010]
- 0.00402 mM for 1-(4-ethoxyphenyl)-6,6-dimethyl-1,6-dihydro-1,3,5-triazine-2,4-diamine (pH 7.3, 22°C); Escherichia coli [Srinivasan 2015a]
- 0.00428 mM for 6-methyl-5-[3-methyl-3-(3,4,5-trimethoxyphenyl)but-1-yn-1-yl]pyrimidine-2,4-diamine (wild type enzyme, at pH 7.0 and 25°C); Bacillus anthracis [Beierlein 2010]
- 0.0043 mM for 5-[(Z/E)-2-(2'-methoxyphenyl)hex-1-en-1-yl]furo[2,3-d]-pyrimidine-2,4-diamine (pH 7.4, 37°C); Homo sapiens [Gangjee 2009a]
- 0.0043 mM for trimethoprim (recombinant from E. coli); Candida albicans [Baccanari 1989]
- 0.00439 mM for 3-(2,4-diamino-6-methylpyrimidin-5-yl)-1-(3,4,5-trimethoxyphenyl)prop-2-yn-1-ol (mutant enzyme F96I, at pH 7.0 and 25°C); Bacillus anthracis [Beierlein 2010]
- 0.00451 mM for 5-[3-(2,5-dimethoxyphenyl)prop-1-yn-1-yl]-6-methylpyrimidine-2,4-diamine (mutant enzyme F96I, at pH 7.0 and 25°C); Bacillus anthracis [Beierlein 2010]
- 0.0046 mM for 5-[(R/S)-2-(2'-methoxyphenyl)-3-methylpentyl]furo[2,3-d]pyrimidine-2,4-diamine (pH 7.4, 37°C); Homo sapiens [Gangjee 2009a]
- 0.00481 mM for 6-methyl-5-[3-methyl-3-(3,4,5-trimethoxyphenyl)but-1-yn-1-yl]pyrimidine-2,4-diamine (mutant enzyme F96I, at pH 7.0 and 25°C); Bacillus anthracis [Beierlein 2010]
- 0.00489 mM for 3-(2,4-diamino-6-methylpyrimidin-5-yl)-1-(3,4,5-trimethoxyphenyl)prop-2-yn-1-ol (wild type enzyme, at pH 7.0 and 25°C); Bacillus anthracis [Beierlein 2010]
- 0.005 mM for deoxytubulosine; Lactobacillus leichmannii [Rao 1999, Rao 2000]
- 0.00516 mM for 5-[3-(2,5-dimethoxybiphenyl-4-yl)but-1-yn-1-yl]-6-methylpyrimidine-2,4-diamine (wild type enzyme, at pH 7.0 and 25°C); Bacillus anthracis [Beierlein 2010]
- 0.0052 mM for trimethoprim (pH 7.4, 37°C, wild-type enzyme); Homo sapiens [Cody 2009b]
- 0.0053 mM for 5-[(R/S)-2-(2'-methoxyphenyl)-4-methylpentyl]furo[2,3-d]pyrimidine-2,4-diamine (pH 7.4, 37°C); Homo sapiens [Gangjee 2009a]
- 0.00583 mM for 5-[3-(2-methoxybiphenyl-4-yl)but-1-yn-1-yl]-6-methylpyrimidine-2,4-diamine (wild type enzyme, at pH 7.0 and 25°C); Bacillus anthracis [Beierlein 2010]
- 0.0059 mM for methotrexate (competitive); Escherichia coli [Giladi 2003]
- 0.00598 mM for trimethoprim (pH 6, 25°C); Wuchereria bancrofti [Tobias 2018]
- 0.00635 mM for 5-[3-methoxy-3-(3,4,5-trimethoxyphenyl)prop-1-yn-1-yl]-6-methylpyrimidine-2,4-diamine (mutant enzyme F96I, at pH 7.0 and 25°C); Bacillus anthracis [Beierlein 2010]
- 0.0064 mM for trimethoprim (with 7,8-dihydrofolate); Crithidia fasciculata [Oe 1983]
- 0.007 mM for tylophorinidine; Lactobacillus leichmannii [Rao 2000]
- 0.00752 mM for 5-[3-(2,5-dimethoxybiphenyl-4-yl)but-1-yn-1-yl]-6-methylpyrimidine-2,4-diamine (mutant enzyme F96I, at pH 7.0 and 25°C); Bacillus anthracis [Beierlein 2010]
- 0.009 mM for pegularinine; Lactobacillus leichmannii [Rao 2000]
- 0.0092 mM for 5-[3-(2-methoxybiphenyl-4-yl)but-1-yn-1-yl]-6-methylpyrimidine-2,4-diamine (mutant enzyme F96I, at pH 7.0 and 25°C); Bacillus anthracis [Beierlein 2010]
- 0.00981 mM for 5-[3-methoxy-3-(3,4,5-trimethoxyphenyl)prop-1-yn-1-yl]-6-methylpyrimidine-2,4-diamine (wild type enzyme, at pH 7.0 and 25°C); Bacillus anthracis [Beierlein 2010]
- 0.01 mM for trimethoprim (bacterial, R factor encoded isozymes type I); Bacteria [Kraut 1987]
- 0.0102 mM for 6-methyl-5-[3-(3,4,5-trimethoxyphenyl)but-1-yn-1-yl]pyrimidine-2,4-diamine (wild type enzyme, at pH 7.0 and 25°C); Bacillus anthracis [Beierlein 2010]
- 0.0104 mM for 5-[3-(3-methoxybiphenyl-4-yl)but-1-yn-1-yl]-6-methylpyrimidine-2,4-diamine (mutant enzyme F96I, at pH 7.0 and 25°C); Bacillus anthracis [Beierlein 2010]
- 0.011 mM for 5-[(Z/E)-2-(2'-methoxyphenyl)-4-methylpent-1-en-1-yl]-furo[2,3-d]pyrimidine-2,4-diamine (pH 7.4, 37°C); Homo sapiens [Gangjee 2009a]
- 0.01116 mM for 1-(3-ethoxyphenyl)-6,6-dimethyl-1,6-dihydro-1,3,5-triazine-2,4-diamine (pH 7.3, 22°C); Escherichia coli [Srinivasan 2015a]
- 0.0117 mM for 5-[3-(3-methoxybiphenyl-4-yl)but-1-yn-1-yl]-6-methylpyrimidine-2,4-diamine (wild type enzyme, at pH 7.0 and 25°C); Bacillus anthracis [Beierlein 2010]
- 0.012 mM for 5-[(R/S)-2-(2'-methoxyphenyl)hexyl]furo[2,3-d]pyrimidine-2,4-diamine (pH 7.4, 37°C); Homo sapiens [Gangjee 2009a]
- 0.013 mM for pyrimethamine (pH 6.0, 25°C recombinant His-tagged enzyme); Brugia malayi [Perez-Abraham 2016]
- 0.0137 mM for trimethoprim (mutant enzyme F96I, at pH 7.0 and 25°C); Bacillus anthracis [Beierlein 2010]
- 0.015 mM for pyrimethamine (pH 6, 25°C); Wuchereria bancrofti [Tobias 2018]
- 0.015 mM for trimethoprim (pH 6, 25°C); Brugia malayi [Tobias 2018]
- 0.02022 mM for 1-[3-(aminomethyl)phenyl]-6,6-dimethyl-1,6-dihydro-1,3,5-triazine-2,4-diamine (pH 7.3, 22°C); Escherichia coli [Srinivasan 2015a]
- 0.0205 mM for 5-[3-(2,5-dimethoxyphenyl)prop-1-yn-1-yl]-6-ethylpyrimidine-2,4-diamine (mutant enzyme F96I, at pH 7.0 and 25°C); Bacillus anthracis [Beierlein 2010]
- 0.021 mM for NADP+ (with 7,8-dihydrofolate); Crithidia fasciculata [Oe 1983]
- 0.022 mM for methotrexate (pH 6.0, 28°C, recombinant enzyme); Leishmania braziliensis [Osorio 2013]
- 0.0241 mM for trimethoprim (wild type enzyme, at pH 7.0 and 25°C); Bacillus anthracis [Beierlein 2010]
- 0.025 mM for folate (with 7,8-dihydrofolate); Saccharomyces cerevisiae [Nagelschmidt 1972]
- 0.033 mM for trimethoprim (pH 6.0, 28°C, recombinant enzyme); Leishmania braziliensis [Osorio 2013]
- 0.0341 mM for 6-methyl-5-[3-(3,4,5-trimethoxyphenyl)but-1-yn-1-yl]pyrimidine-2,4-diamine (mutant enzyme F96I, at pH 7.0 and 25°C); Bacillus anthracis [Beierlein 2010]
- 0.036 mM for folate (with 7,8-dihydrofolate); Crithidia fasciculata [Oe 1983]
- 0.0393 mM for 1-[4-(aminomethyl)phenyl]-6,6-dimethyl-1,6-dihydro-1,3,5-triazine-2,4-diamine (pH 7.3, 22°C); Escherichia coli [Srinivasan 2015a]
- 0.046 mM for trimethoprim (pH 6.0, 25°C recombinant His-tagged enzyme); Brugia malayi [Perez-Abraham 2016]
- 0.065 mM for 2,4-diaminopyrimidine (pH 6.0, 25°C recombinant His-tagged enzyme); Brugia malayi [Perez-Abraham 2016]
- 0.068 mM for pyrimethamine (pH 6.0, 28°C, recombinant enzyme); Leishmania braziliensis [Osorio 2013]
- 0.105 mM for 4-[4,6-diamino-2-(4-chlorophenyl)-1,3,5-triazin-1(2H)-yl]benzene-1-sulfonamide (pH 7.3, 22°C); Escherichia coli [Srinivasan 2015a]
- 0.15 mM for 5-methyltetrahydrofolate; Leishmania tropica [Meek 1985]
- 0.3 mM for NADP+ (with NADPH); Saccharomyces cerevisiae [Nagelschmidt 1972]
- 0.459 mM for 2,4-diaminoquinazoline (pH 6.0, 25°C recombinant His-tagged enzyme); Brugia malayi [Perez-Abraham 2016]
- 0.717 mM for isomoschatoline (pH 6.0, 28°C, recombinant enzyme); Leishmania braziliensis [Osorio 2013]
- 0.748 mM for atherospermidine (pH 6.0, 28°C, recombinant enzyme); Leishmania braziliensis [Osorio 2013]
- 1.26 mM for melosmine (pH 6.0, 28°C, recombinant enzyme); Leishmania braziliensis [Osorio 2013]
- 2.615 mM for liriodenine (pH 6.0, 28°C, recombinant enzyme); Leishmania braziliensis [Osorio 2013]
- 8 mM for cycloguanil (above, pH 6.0, 25°C recombinant His-tagged enzyme); Brugia malayi [Perez-Abraham 2016]
- for pemetrexed (value above 0.0002 mM); Homo sapiens [Izbicka 2009]

IC50:
- folate, IC50 value around 0.02 mM, epigallocatechin-3-gallate, IC50 value around 0.1 mM, respectively; Homo sapiens, Danio rerio [Kao 2008]
- 0.0000000088 mM for methotrexate (pH 7.0, 37°C); Escherichia coli [Gangjee 2009b]
- 0.00000001 mM for trimethoprim (pH 7.0, 37°C); Escherichia coli [Gangjee 2009b]
- 0.000000011 mM for 1,6-bis-(4-fluoro-phenyl)-[1,3,5]triazine-2,4-diamine (IC50: 0.011 nM, 0.03 mM 7,8-dihydrofolate); Escherichia coli [Zolli-Juran 2003]
- 0.000000011 mM for 7-methyl-5,6,7,8-tetrahydro-quinazoline-2,4-diamine (IC50: 0.011 nM, 0.03 mM 7,8-dihydrofolate); Escherichia coli [Zolli-Juran 2003]
- 0.000000019 mM for N-(4-[(2-amino-6-ethyl-4-oxo-3,4-dihydrothieno[2,3-d ]pyrimidin-5-yl)thio]benzoyl)-L-glutamic acid (pH 7.0, 37°C); Homo sapiens [Gangjee 2009b]
- 0.00000002 mM for methotrexate (pH 7.0, 37°C); Homo sapiens [Gangjee 2009b]
- 0.00000002 mM for N-(4-[(2-amino-6-methyl-4-oxo-3,4-dihydrothieno[2,3-d ]pyrimidin-5-yl)thio]benzoyl)-L-glutamic acid (pH 7.0, 37°C); Homo sapiens [Gangjee 2009b]
- 0.00000019 mM for 6-[[(4-chloro-2-methylphenyl)amino]methyl]-5-methylpyrido[2,3-d]pyrimidine-2,4-diamine; Mycobacterium avium [Bag 2009]
- 0.0000002 mM for N-(4-[(2-amino-6-methyl-4-oxo-3,4-dihydrothieno[2,3-d ]pyrimidin-5-yl)thio]benzoyl)-L-glutamic acid (pH 7.0, 37°C); Escherichia coli [Gangjee 2009b]
- 0.00000026 mM for 2-amino-5-[(4-bromophenyl)sulfanyl]-6-ethylthieno[2,3-d ]pyrimidin-4(3H)-one (pH 7.0, 37°C); Homo sapiens [Gangjee 2009b]
- 0.00000026 mM for 2-amino-6-ethyl-5-[(4-nitrophenyl)sulfanyl]thieno[2,3-d]pyrimidin-4(3H)-one (pH 7.0, 37°C); Homo sapiens [Gangjee 2009b]
- 0.00000028 mM for 2-amino-5-[(3,5-dichlorophenyl)sulfanyl]-6-ethylthieno[2,3-d ]-pyrimidin-4(3H)-one (pH 7.0, 37°C); Homo sapiens [Gangjee 2009b]
- 0.00000029 mM for 2-amino-5-[(3,4-dichlorophenyl)thio]-6-ethylthieno[2,3-d ]pyrimidin-4(3H)-one (pH 7.0, 37°C); Homo sapiens [Gangjee 2009b]
- 0.0000003 mM for 2-amino-5-[(3-chlorophenyl)sulfanyl]-6-ethylthieno[2,3-d ]pyrimidin-4(3H)-one (pH 7.0, 37°C); Homo sapiens [Gangjee 2009b]
- 0.0000003 mM for 2-amino-5-[(4-chlorophenyl)sulfanyl]-6-ethylthieno[2,3-d]pyrimidin-4(3H)-one (pH 7.0, 37°C); Homo sapiens [Gangjee 2009b]
- 0.00000035 mM for 2-amino-6-ethyl-5-(pyridin-4-ylsulfanyl)thieno[2,3-d ]pyrimidin-4(3H)-one (pH 7.0, 37°C); Homo sapiens [Gangjee 2009b]
- 0.0000004 mM for 6-((5-methoxy-2-methylphenylamino)methyl)-5-methylpyrido[2,3-d]pyrimidine-2,4-diamine; Mycobacterium avium [Bag 2009]
- 0.00000045 mM for N-(4-[[(2,4-diaminopteridin-6-yl)methyl](methyl)amino]benzoyl)glutamic acid; Homo sapiens [McGuire 2009]
- 0.00000054 mM for 2-amino-5-[(3,5-dimethoxyphenyl)sulfanyl]-6-ethylthieno[2,3-d ]pyrimidin-4(3H)-one (pH 7.0, 37°C); Homo sapiens [Gangjee 2009b]
- 0.00000055 mM for 2,4-diamino-5-[3-(3-methoxy-5-(2-methylphenyl)phenyl)but-1-ynyl]-6-methylpyrimidine; [Candida] glabrata [Liu 2009]
- 0.0000006 mM for 2-amino-5-[(2-chlorophenyl)sulfanyl]-6-ethylthieno[2,3-d ]pyrimidin-4(3H)-one (pH 7.0, 37°C); Homo sapiens [Gangjee 2009b]
- 0.0000006 mM for 6-[[(3-bromo-4-methylphenyl)amino]methyl]-5-methylpyrido[2,3-d]pyrimidine-2,4-diamine; Mycobacterium avium [Bag 2009]
- 0.00000061 mM for 2,4-diamino-5-[3-(3-methoxy-5-(3,5-dimethylphenyl)phenyl)but-1-ynyl]-6-methylpyrimidine; [Candida] glabrata [Liu 2009]
- 0.00000062 mM for 2-amino-6-ethyl-5-[(4-fluorophenyl)sulfanyl]thieno[2,3-d ]pyrimidin-4(3H)-one (pH 7.0, 37°C); Homo sapiens [Gangjee 2009b]
- 0.00000064 mM for 6-[[(3,5-dimethoxyphenyl)amino]methyl]-5-methylpyrido[2,3-d]pyrimidine-2,4-diamine; Mycobacterium avium [Bag 2009]
- 0.00000066 mM for 6-([[2-methoxy-5-(trifluoromethyl)phenyl]amino]methyl)-5-methylpyrido[2,3-d]pyrimidine-2,4-diamine; Mycobacterium avium [Bag 2009]
- 0.0000007 mM for 6-[[(2,5-dibromophenyl)amino]methyl]-5-methylpyrido[2,3-d]pyrimidine-2,4-diamine; Mycobacterium avium [Bag 2009]
- 0.0000007 mM for 6-[[(3,4-dimethoxyphenyl)amino]methyl]-5-methylpyrido[2,3-d]pyrimidine-2,4-diamine; Mycobacterium avium [Bag 2009]
- 0.00000073 mM for 6-[[(3,5-dimethoxyphenyl)(methyl)amino]methyl]-5-methylpyrido[2,3-d]pyrimidine-2,4-diamine; Mycobacterium avium [Bag 2009]
- 0.00000078 mM for 6-[[(2-chloro-4-fluoro-5-methylphenyl)amino]methyl]-5-methylpyrido[2,3-d]pyrimidine-2,4-diamine; Mycobacterium avium [Bag 2009]
- 0.00000082 mM for 5-methyl-6-[[(3,4,5-trimethoxyphenyl)amino]methyl]pyrido[2,3-d]pyrimidine-2,4-diamine; Mycobacterium avium [Bag 2009]
- 0.00000082 mM for 6-([[2-bromo-5-(trifluoromethyl)phenyl]amino]methyl)-5-methylpyrido[2,3-d]pyrimidine-2,4-diamine; Mycobacterium avium [Bag 2009]
- 0.00000082 mM for 6-[[(3-chloro-2-methylphenyl)amino]methyl]-5-methylpyrido[2,3-d]pyrimidine-2,4-diamine; Mycobacterium avium [Bag 2009]
- 0.00000082 mM for 6-[[(4-chlorophenyl)amino]methyl]-5-methylpyrido[2,3-d]pyrimidine-2,4-diamine; Mycobacterium avium [Bag 2009]
- 0.00000084 mM for 2-amino-5-[(2,5-dimethoxyphenyl)sulfanyl]-6-ethylthieno[2,3-d ]pyrimidin-4(3H)-one (pH 7.0, 37°C); Homo sapiens [Gangjee 2009b]
- 0.00000084 mM for 6-[[(2,5-diethoxyphenyl)amino]methyl]-5-methylpyrido[2,3-d]pyrimidine-2,4-diamine; Mycobacterium avium [Bag 2009]
- 0.00000084 mM for 6-[[(4-chlorophenyl)amino]methyl]-5-methylpyrido[2,3-d]pyrimidine-2,4-diamine; Mycobacterium avium [Bag 2009]
- 0.00000085 mM for 6-[[(4-bromo-2-methylphenyl)amino]methyl]-5-methylpyrido[2,3-d]pyrimidine-2,4-diamine; Mycobacterium avium [Bag 2009]
- 0.00000085 mM for 6-[[(5-fluoro-2-methylphenyl)amino]methyl]-5-methylpyrido[2,3-d]pyrimidine-2,4-diamine; Mycobacterium avium [Bag 2009]
- 0.00000086 mM for 6-([[2-fluoro-5-(trifluoromethyl)phenyl]amino]methyl)-5-methylpyrido[2,3-d]pyrimidine-2,4-diamine; Mycobacterium avium [Bag 2009]
- 0.00000086 mM for 6-[[(2-methoxy-5-methylphenyl)amino]methyl]-5-methylpyrido[2,3-d]pyrimidine-2,4-diamine; Mycobacterium avium [Bag 2009]
- 0.00000087 mM for 5-(3-chlorophenyl)-6-(3-phenylpropyl)pyrimidine-2,4-diamine; Mycobacterium avium [Bag 2009]
- 0.00000087 mM for 6-([[2-(difluoromethoxy)-5-methylphenyl]amino]methyl)-5-methylpyrido[2,3-d]pyrimidine-2,4-diamine; Mycobacterium avium [Bag 2009]
- 0.00000088 mM for 5-ethyl-6-([[2-methoxy-5-(trifluoromethyl)phenyl]amino]methyl)pyrido[2,3-d]pyrimidine-2,4-diamine; Mycobacterium avium [Bag 2009]
- 0.00000089 mM for 6-[[(2,5-dichlorophenyl)amino]methyl]-5-methylpyrido[2,3-d]pyrimidine-2,4-diamine; Mycobacterium avium [Bag 2009]
- 0.0000009 mM for 6-[[(2,5-difluorophenyl)amino]methyl]-5-methylpyrido[2,3-d]pyrimidine-2,4-diamine; Mycobacterium avium [Bag 2009]
- 0.0000009 mM for 6-[[(5-chloro-2-methylphenyl)amino]methyl]-5-methylpyrido[2,3-d]pyrimidine-2,4-diamine; Mycobacterium avium [Bag 2009]
- 0.00000091 mM for 6-[[(2-chlorophenyl)amino]methyl]-5-methylpyrido[2,3-d]pyrimidine-2,4-diamine; Mycobacterium avium [Bag 2009]
- 0.00000091 mM for 6-[[(3-fluoro-4-methoxyphenyl)amino]methyl]-5-methylpyrido[2,3-d]pyrimidine-2,4-diamine; Mycobacterium avium [Bag 2009]
- 0.00000091 mM for 6-[[(3-methoxybiphenyl-4-yl)amino]methyl]-5-methylpyrido[2,3-d]pyrimidine-2,4-diamine; Mycobacterium avium [Bag 2009]
- 0.00000092 mM for 6-[[(2,5-dimethylphenyl)amino]methyl]-5-methylpyrido[2,3-d]pyrimidine-2,4-diamine; Mycobacterium avium [Bag 2009]
- 0.00000092 mM for 6-[[(3,4-dichlorophenyl)amino]methyl]-5-methylpyrido[2,3-d]pyrimidine-2,4-diamine; Mycobacterium avium [Bag 2009]
- 0.00000093 mM for 6-([[3-methoxy-5-(trifluoromethyl)phenyl]amino]methyl)-5-methylpyrido[2,3-d]pyrimidine-2,4-diamine; Mycobacterium avium [Bag 2009]
- 0.00000093 mM for 6-[[(3-methoxy-5-propoxyphenyl)amino]methyl]-5-methylpyrido[2,3-d]pyrimidine-2,4-diamine; Mycobacterium avium [Bag 2009]
- 0.00000094 mM for 6-[[(4-chloro-2-methoxy-5-methylphenyl)amino]methyl]-5-methylpyrido[2,3-d]pyrimidine-2,4-diamine; Mycobacterium avium [Bag 2009]
- 0.00000095 mM for 6-[[(2-chloro-5-methylphenyl)amino]methyl]-5-methylpyrido[2,3-d]pyrimidine-2,4-diamine; Mycobacterium avium [Bag 2009]
- 0.000001 mM for 6-[[(2,5-dibutoxyphenyl)amino]methyl]-5-methylpyrido[2,3-d]pyrimidine-2,4-diamine; Mycobacterium avium [Bag 2009]
- 0.000001 mM for N-(4-[(2-amino-6-ethyl-4-oxo-3,4-dihydrothieno[2,3-d ]pyrimidin-5-yl)thio]benzoyl)-L-glutamic acid (pH 7.0, 37°C); Escherichia coli [Gangjee 2009b]
- 0.0000011 mM for 2,4-diamino-5-[(R)-3-(3-methoxy-5-phenylphenyl)but-1-ynyl]-6-methylpyrimidine; Cryptosporidium hominis [Bolstad 2008]
- 0.0000011 mM for 6-([[4-(difluoromethoxy)phenyl]amino]methyl)-5-methylpyrido[2,3-d]pyrimidine-2,4-diamine; Mycobacterium avium [Bag 2009]
- 0.0000011 mM for 6-[[(2,5-dimethoxyphenyl)amino]methyl]-5-methylpyrido[2,3-d]pyrimidine-2,4-diamine; Mycobacterium avium [Bag 2009]
- 0.0000011 mM for 6-[[(2-fluoro-5-methylphenyl)amino]methyl]-5-methylpyrido[2,3-d]pyrimidine-2,4-diamine; Mycobacterium avium [Bag 2009]
- 0.0000011 mM for 6-[[(3-ethoxy-5-methoxyphenyl)amino]methyl]-5-methylpyrido[2,3-d]pyrimidine-2,4-diamine; Mycobacterium avium [Bag 2009]

Enzyme: EC 1.5.1.3: dihydrofolate reductase.

References:
[Kraut 1987] Kraut, J.; Matthews, D.A. Dihydrofolate reductase (1987), Biol. Macromol. and Assem. (Junak, F. , McPherson, eds. ), 3, 1-71.
[Oe 1983] Oe, H.; Kohashi, M.; Iwai, K. The occurence and properties of pteridine reductase: dihydrofolate reductase in Crithidia fasciculata (1983), Agric. Biol. Chem., 47, 251-258.
[Dann 1976] Dann, J.G.; Ostler, G.; Bjur, R.A.; King, R.W.; Scudder, P.; Turner, P.C.; Roberts, G.C.K.; Burgen, A.S.V.; Harding, N.G.L. Large-scale purification and characterization of dihydrofolate reductase from a methotrexate-resistant strain of Lactobacillus casei (1976), Biochem. J., 157, 559-571.
[Nagelschmidt 1972] Nagelschmidt, M.; Jaenicke, L. Dihydrofolate reductase from bakers yeast. Purification and properties (1972), Hoppe-Seyler's Z. Physiol. Chem., 353, 773-781.
[Baccanari 1989] Baccanari, D.P.; Tansik, R.L.; Joyner, S.S.; Fling, M.E.; Smith, P.L. Characterization of Candida albicans dihydrofolate reductase (1989), J. Biol. Chem., 264, 1100-1107.
[Baccanari 1984] Baccanari, D.P.; Tansik, R.L.; Paterson, S.J.; Stone, D. Characterization and amino acid sequence of Neisseria gonorrhoeae dihydrofolate reductase (1984), J. Biol. Chem., 259, 12291-12298.
[Meek 1985] Meek, T.D.; Garvey, E.P.; Santi, D.V. Purification and characterization of the bifunctional thymidylate synthetase-dihydrofolate reductase from methotrexate-resistant Leishmania tropica (1985), Biochemistry, 24, 678-686.
[Jarabak 1971] Jarabak, J.; Bachur, N.R. A soluble dihydrofolate reductase from human placenta: purification and properties (1971), Arch. Biochem. Biophys., 142, 417-425.
[Smith 1979b] Smith, S.L.; Patrick, P.; Stone, D.; Phillips, A.W.; Burchall, J.J. Porcine liver dihydrofolate reductase. Purification, properties, and amino acid sequence (1979), J. Biol. Chem., 254, 11475-11484.
[Ma 2000] Ma, L.; Kovacs, J.A. Expression and characterization of recombinant human-derived Pneumocystis carinii dihydrofolate reductase (2000), Antimicrob. Agents Chemother., 44, 3092-3096.
[Delves 1993] Delves, C.J.; Ballantine, S.P.; Tansik, R.L.; Baccanari, D.P.; Stammers, D.K. Refolding of recombinant Pneumocystis carinii dihydrofolate reductase and characterization of the enzyme (1993), Protein Expr. Purif., 4, 16-23.
[Rao 1999] Rao, K.N.; Venkatachalam, S.R. Dihydrofolate reductase and cell growth activity inhibition by the beta-carboline-benzoquinolizidine plant alkaloid deoxytubulosine from Alangium lamarckii: its potential as an antimicrobial and anticancer agent (1999), Bioorg. Med. Chem., 7, 1105-1110.
[Rao 2000] Rao, K.N. Purification and characterization of dihydrofolate reductase from Lactobacillus leichmannii (2000), Indian J. Biochem. Biophys., 37, 121-129.
[Cinquina 2000] Cinquina, C.C.; Grogan, E.; Sun, R.; Lin, S.F.; Beardsley, G.P.; Miller, G. Dihydrofolate reductase from Kaposi's sarcoma-associated herpesvirus (2000), Virology, 268, 201-217.
[Tahar 2001] Tahar, R.; de Pecoulas, P.E.; Basco, L.K.; Chiadmi, M.; Mazabraud, A. Kinetic properties of dihydrofolate reductase from wild-type and mutant Plasmodium vivax expressed in Escherichia coli (2001), Mol. Biochem. Parasitol., 113, 241-249.
[Zolli-Juran 2003] Zolli-Juran, M.; Cechetto, J.D.; Hartlen, R.; Daigle, D.M.; Brown, E.D. High throughput screening identifies novel inhibitors of Escherichia coli dihydrofolate reductase that are competitive with dihydrofolate (2003), Bioorg. Med. Chem. Lett., 13, 2493-2496.
[Giladi 2003] Giladi, M.; Altman-Price, N.; Levin, I.; Levy, L.; Mevarech, M. FolM, a new chromosomally encoded dihydrofolate reductase in Escherichia coli (2003), J. Bacteriol., 185, 7015-7018.
[Kamchonwongpaisan 2005] Kamchonwongpaisan, S.; Vanichtanankul, J.; Tarnchompoo, B.; Yuvaniyama, J.; Taweechai, S.; Yuthavong, Y. Stoichiometric selection of tight-binding inhibitors by wild-type and mutant forms of malarial (Plasmodium falciparum) dihydrofolate reductase (2005), Anal. Chem., 77, 1222-1227.
[Khabnadideh 2005] Khabnadideh, S.; Pez, D.; Musso, A.; Brun, R.; Perez, L.M.; Gonzalez-Pacanowska, D.; Gilbert, I.H. Design, synthesis and evaluation of 2,4-diaminoquinazolines as inhibitors of trypanosomal and leishmanial dihydrofolate reductase (2005), Bioorg. Med. Chem., 13, 2637-2649.
[Japrung 2007] Japrung, D.; Leartsakulpanich, U.; Chusacultanachai, S.; Yuthavong, Y. Conflicting requirements of Plasmodium falciparum dihydrofolate reductase mutations conferring resistance to pyrimethamine-WR99210 combination (2007), Antimicrob. Agents Chemother., 51, 4356-4360.
[Kao 2008] Kao, T.T.; Wang, K.C.; Chang, W.N.; Lin, C.Y.; Chen, B.H.; Wu, H.L.; Shi, G.Y.; Tsai, J.N.; Fu, T.F. Characterization and comparative studies of zebrafish and human recombinant dihydrofolate reductases-inhibition by folic acid and polyphenols (2008), Drug Metab. Dispos., 36, 508-516.
[Fossati 2008] Fossati, E.; Volpato, J.P.; Poulin, L.; Guerrero, V.; Dugas, D.A.; Pelletier, J.N. 2-tier bacterial and in vitro selection of active and methotrexate-resistant variants of human dihydrofolate reductase (2008), J. Biomol. Screen., 13, 504-514.
[McGuire 2009] McGuire, J.J.; Haile, W.H. Metabolism-blocked antifolates as potential anti-rheumatoid arthritis agents: 4-amino-4-deoxy-5,8,10-trideazapteroyl-D,L-4-methyleneglutamic acid (CH-1504) and its analogs (2009), Biochem. Pharmacol., 77, 1161-1172.
[Cody 2009b] Cody, V.; Pace, J.; Makin, J.; Piraino, J.; Queener, S.F.; Rosowsky, A. Correlations of inhibitor kinetics for Pneumocystis jirovecii and human dihydrofolate reductase with structural data for human active site mutant enzyme complexes (dagger) (double dagger) (2009), Biochemistry, 48, 1702-1711.
[Gangjee 2009a] Gangjee, A.; Li, W.; Lin, L.; Zeng, Y.; Ihnat, M.; Warnke, L.A.; Green, D.W.; Cody, V.; Pace, J.; Queener, S.F. Design, synthesis, and X-ray crystal structures of 2,4-diaminofuro[2,3-d]pyrimidines as multireceptor tyrosine kinase and dihydrofolate reductase inhibitors (2009), Bioorg. Med. Chem., 17, 7324-7336.
[Izbicka 2009] Izbicka, E.; Diaz, A.; Streeper, R.; Wick, M.; Campos, D.; Steffen, R.; Saunders, M. Distinct mechanistic activity profile of pralatrexate in comparison to other antifolates in in vitro and in vivo models of human cancers (2009), Cancer Chemother. Pharmacol., 64, 993-999.
[Liu 2009] Liu, J.; Bolstad, D.B.; Smith, A.E.; Priestley, N.D.; Wright, D.L.; Anderson, A.C. Probing the active site of Candida glabrata dihydrofolate reductase with high resolution crystal structures and the synthesis of new inhibitors (2009), Chem. Biol. Drug Des., 73, 62-74.
[Bolstad 2008] Bolstad, D.B.; Bolstad, E.S.; Frey, K.M.; Wright, D.L.; Anderson, A.C. Structure-based approach to the development of potent and selective inhibitors of dihydrofolate reductase from Cryptosporidium (2008), J. Med. Chem., 51, 6839-6852.
[Gangjee 2009b] Gangjee, A.; Li, W.; Kisliuk, R.L.; Cody, V.; Pace, J.; Piraino, J.; Makin, J. Design, synthesis, and X-ray crystal structure of classical and nonclassical 2-amino-4-oxo-5-substituted-6-ethylthieno[2,3-d]pyrimidines as dual thymidylate synthase and dihydrofolate reductase inhibitors and as potential antitumor agents (2009), J. Med. Chem., 52, 4892-4902.
[Sanchez-del-Campo 2009] Sanchez-del-Campo, L.; Tarraga, A.; Montenegro, M.F.; Cabezas-Herrera, J.; Rodriguez-Lopez, J.N. Melanoma activation of 3-o-(3,4,5-trimethoxybenzoyl)-(-)-epicatechin to a potent irreversible inhibitor of dihydrofolate reductase (2009), Mol. Pharm., 6, 883-894.
[Bag 2009] Bag, S.; Tawari, N.; Degani, M. Insight into inhibitory activity of mycobacterial dihydrofolate reductase inhibitors by in-silico molecular modeling approaches (2009), QSAR Comb. Sci., 28, 296-311.
[Vanichtanankul 2011] Vanichtanankul, J.; Taweechai, S.; Yuvaniyama, J.; Vilaivan, T.; Chitnumsub, P.; Kamchonwongpaisan, S.; Yuthavong, Y. Trypanosomal dihydrofolate reductase reveals natural antifolate resistance (2011), ACS Chem. Biol., 6, 905-911.
[Beierlein 2010] Beierlein, J.M.; Karri, N.G.; Anderson, A.C. Targeted mutations of Bacillus anthracis dihydrofolate reductase condense complex structure-activity relationships (2010), J. Med. Chem., 53, 7327-7336.
[Osorio 2013] Osorio, E.; Aguilera, C.; Naranjo, N.; Mari­n, M.; Muskus, C. Biochemical characterization of the bifunctional enzyme dihydrofolate reductase-thymidylate synthase from Leishmania (Viannia) and its evaluation as a drug target (2013), Biomedica, 33, 393-401 .
[Srinivasan 2015a] Srinivasan, B.; Tonddast-Navaei, S.; Skolnick, J. Ligand binding studies, preliminary structure-activity relationship and detailed mechanistic characterization of 1-phenyl-6,6-dimethyl-1,3,5-triazine-2,4-diamine derivatives as inhibitors of Escherichia coli dihydrofolate reductase (2015), Eur. J. Med. Chem., 103, 600-614 .
[Gibson 2016] Gibson, M.W.; Dewar, S.; Ong, H.B.; Sienkiewicz, N.; Fairlamb, A.H. Trypanosoma brucei DHFR-TS revisited characterisation of a bifunctional and highly unstable recombinant dihydrofolate reductase-thymidylate synthase (2016), PLoS Negl. Trop. Dis., 10, e0004714 .
[Perez-Abraham 2016] Perez-Abraham, R.; Sanchez, K.; Alfonso, M.; Gubler, U.; Siekierka, J.; Goodey, N. Expression, purification and enzymatic characterization of Brugia malayi dihydrofolate reductase (2016), Protein Expr. Purif., 128, 81-85 .
[Tobias 2018] Tobias, A.M.; Toska, D.; Lange, K.; Eck, T.; Bhat, R.; Janson, C.A.; Rotella, D.P.; Gubler, U.; Goodey, N.M. Expression, purification, and inhibition profile of dihydrofolate reductase from the filarial nematode Wuchereria bancrofti (2018), PLoS ONE, 13, e0197173 .